Organism: Aggregatibacter actinomycetemcomitans (Actinobacillus actinomycetemcomitans) (Haemophilus actinomycetemcomitans)

Sub-pathway: D-ribulose 5-phosphate from D-glucose 6-phosphate (oxidative stage)
Step 1 of 3: Glucose-6-phosphate 1-dehydrogenase, gene zwf, UniProt P77809, EC 1.1.1.49
  D-glucose 6-phosphate + NADP(+) = 6-phospho-D-glucono-1,5-lactone + NADPH + H(+) [RHEA:15841]
  Function: Catalyzes the oxidation of glucose 6-phosphate to 6-phosphogluconolactone.
  Evidence for the pathway: by sequence model
Step 2 of 3: 6-phosphogluconolactonase, gene pgl, UniProt P70715, EC 3.1.1.31
  6-phospho-D-glucono-1,5-lactone + H2O = 6-phospho-D-gluconate + H(+) [RHEA:12556]
Step 3 of 3: 6-phosphogluconate dehydrogenase, decarboxylating, gene gnd, UniProt P70718, EC 1.1.1.44
  6-phospho-D-gluconate + NADP(+) = D-ribulose 5-phosphate + CO2 + NADPH [RHEA:10116] PMID:9020051
  Evidence for the pathway: by similarity

Pathway: pentose phosphate pathway (carbohydrate degradation) in Aggregatibacter actinomycetemcomitans (Actinobacillus actinomycetemcomitans) (Haemophilus actinomycetemcomitans).
